Pathway figure: Chemotaxis signalling pathway in (a) E
Paper: A minimal model for metabolism-dependent chemotaxis in Rhodobacter sphaeroides. Sisi Fan, et al. Interface Focus. 2014 Dec 6;4(6):20140002. PMC4213441, F1

Caption: Chemotaxis signalling pathway in (a) E. coli and (b) R. sphaeroides (adapted from []). Blue arrows indicate phosphotransfer. (a) In E. coli, attractant binding to the transmembrane receptors inhibits CheA autophosphorylation. Subsequently, CheA-P transfers the phospho group to CheY, allowing CheY-P to bind flagellar motors for ‘tumbling’. CheZ phosphatase dephosphorylates CheY-P to enable ‘running’. CheR and CheB are antagonistic proteins that fine-tune sensitivity of the receptors by methylation and demethylation, respectively. (b) In R. sphaeroides, transmembrane chemoreceptors can sense external concentration of attractants, and the cell presumably responds by CheA2 autophosphorylation. CheA2-P then transfers phospho groups to a range of response regulators including CheY3, CheY4, CheY6, CheB1 and CheB2. Cytosolic chemoreceptors may sense the internal metabolic state. When cytosolic cluster is activated, CheA3 and CheA4 cooperate to phosphorylate CheY6 and CheB2. (Online version in colour.)
